Curated chemical-gene interactions, Comparative Toxicogenomics Database
Organism: Mus musculus

Interactions in context:
- [Arecoline co-treated with the compound] results in increased expression of CTNNB1 protein (PMID 26464283)
- [Arecoline co-treated with the compound] results in increased phosphorylation of EGFR protein (PMID 26464283)
- [helioxanthin co-treated with Arecoline co-treated with the compound] affects the localization of EGFR protein modified form (PMID 26464283)
- helioxanthin inhibits the reaction [[Arecoline co-treated with the compound] results in increased phosphorylation of EGFR protein] (PMID 26464283)
- [helioxanthin co-treated with Arecoline co-treated with the compound] affects the expression of FOS protein (PMID 26464283)
- [helioxanthin co-treated with Arecoline co-treated with the compound] affects the localization of FOS protein (PMID 26464283)
- Dinoprostone affects the reaction [[helioxanthin co-treated with Arecoline co-treated with the compound] affects the phosphorylation of MAPK1 protein] (PMID 26464283)
- [helioxanthin co-treated with Arecoline co-treated with the compound] affects the phosphorylation of MAPK1 protein (PMID 26464283)
- Dinoprostone affects the reaction [[helioxanthin co-treated with Arecoline co-treated with the compound] affects the phosphorylation of MAPK3 protein] (PMID 26464283)
- [helioxanthin co-treated with Arecoline co-treated with the compound] affects the phosphorylation of MAPK3 protein (PMID 26464283)
- [Arecoline co-treated with the compound] results in increased expression of PTGS2 protein (PMID 26464283)
- Dinoprostone inhibits the reaction [helioxanthin inhibits the reaction [[Arecoline co-treated with the compound] results in increased expression of PTGS2 protein]] (PMID 26464283)
- helioxanthin inhibits the reaction [[Arecoline co-treated with the compound] results in increased expression of PTGS2 protein] (PMID 26464283)
- Tetradecanoylphorbol Acetate inhibits the reaction [helioxanthin inhibits the reaction [[Arecoline co-treated with the compound] results in increased expression of PTGS2 protein]] (PMID 26464283)

Effects on cell and tissue processes:
- [helioxanthin co-treated with Arecoline co-treated with the compound] affects apoptotic process, in Mouth, Tumor Cells, Cultured (PMID 26464283)
- [Arecoline co-treated with the compound] results in increased cell population proliferation, in Mouth, Tumor Cells, Cultured (PMID 26464283)
- helioxanthin inhibits the reaction [[Arecoline co-treated with the compound] results in increased cell population proliferation], in Mouth, Tumor Cells, Cultured (PMID 26464283)
- [helioxanthin co-treated with Arecoline co-treated with the compound] affects negative regulation of mitotic cell cycle, in Mouth, Tumor Cells, Cultured (PMID 26464283)

Compound: 4-nitroquinolone-1-oxide (MeSH C120195)
